Glycerol degradation via glycerol kinase pathway in Francisella tularensis subsp. tularensis (strain SCHU S4 / Schu 4)

Class: Polyol metabolism

Sub-pathway: sn-glycerol 3-phosphate from glycerol
Step 1 of 1: Glycerol kinase, gene glpK (FTT_0130), UniProt Q5NIE5, EC 2.7.1.30
  glycerol + ATP = sn-glycerol 3-phosphate + ADP + H(+) [RHEA:21644]
  Regulation: Inhibited by fructose 1,6-bisphosphate (FBP).
  Function: Key enzyme in the regulation of glycerol uptake and metabolism. Catalyzes the phosphorylation of glycerol to yield sn-glycerol 3-phosphate.
  Evidence for the pathway: by sequence model
